Relations of Homo sapiens SEPHS1 in Recon X, through Pathway Commons
The pairs below are inferred automatically from reactions and complexes. Any citations are for those, not for the pair itself.

SEPHS1 catalyses a step that precedes the step catalysed by AACS [PMID 6461656, 8811175, 12623130]; ACSL1 [PMID 6461656, 8811175, 15292367]; ACSL3 [PMID 6461656, 8811175, 15292367]; ACSL4 [PMID 6461656, 8811175, 15292367]; AK1 [PMID 6461656, 8811175]; AK5 [PMID 6461656, 8811175, 9434148, 10215863]; AK7 [PMID 6461656, 8811175]; ALDH1A3 [PMID 6461656, 8811175, 11579996, 11946484]; ALDH3A1 [PMID 6461656, 8811175, 11579996, 11946484]; ALDH3B1 [PMID 6461656, 8811175, 11579996, 11946484]; ALDH3B2 [PMID 6461656, 8811175, 11579996, 11946484]; AMPD1 [PMID 1400401, 2345176, 6461656, 8811175]; AMPD2 [PMID 1400401, 2345176, 6461656, 7646062, 8811175, 15646034]; AMPD3 [PMID 1400401, 2345176, 6461656, 8811175]; BAAT [PMID 6461656, 8811175, 11980911]; FASN [PMID 6461656, 8811175, 9759482, 14598172, 18406340]; GPD2 [PMID 1924964, 2009071, 2884217, 6461656, 7341659, 8811175 and 1 more]; LEFTY1 [PMID 438652, 6173037, 6461656, 8811175, 10749848, 10884298 and 1 more]; NT5C2 [PMID 6461656, 8811175, 11133996]; OXSM [PMID 6461656, 8811175, 9759482, 14598172, 18406340]; PRPS1 [PMID 6461656, 8811175]; PRPS2 [PMID 6461656, 8811175]; PYCR1 [PMID 438652, 6173037, 6461656, 8811175, 10749848, 10884298 and 1 more]; PYCR2 [PMID 438652, 6173037, 6461656, 8811175, 10749848, 10884298 and 1 more]; PYCR3 [PMID 438652, 6173037, 6461656, 8811175, 10749848, 10884298 and 1 more].
SEPHS1 catalyses a step that precedes the step catalysed by SLC27A2 [PMID 6461656, 8811175].
SEPHS1 controls consumption of selenide [PMID 6461656, 8811175].
SEPHS1 controls production of adenosine 5'-monophosphate [PMID 6461656, 8811175]; selenophosphate [PMID 6461656, 8811175].